Relations of Homo sapiens PNLIPRP2 in HumanCyc, through Pathway Commons
These relations were computed from reaction records, so a cited paper may support only one of the underlying steps.

PNLIPRP2 catalyses a step that follows the step catalysed by DGAT1; DGAT2; MOGAT1; MOGAT3.
PNLIPRP2 catalyses a step that precedes the step catalysed by AGK; CEPT1 [PMID 10191259]; DGAT1; DGAT2; DGKA; DGKB; DGKD; DGKE; DGKG; DGKH; DGKI; DGKK; DGKQ; DGKZ; MOGAT1; MOGAT3; SELENOI [PMID 17132865].